Pathways for 1-propanol production in S
Metabolic engineering of the 2-ketobutyrate biosynthetic pathway for 1-propanol production in Saccharomyces cerevisiae. Yuya Nishimura, et al. Microb Cell Fact. 2018;17:38. PMC5844117, F1

Pathways for 1-propanol production in S. cerevisiae. a–d show different theoretical methods to achieve production of this metabolite. Red letters indicate genes that are overexpressed. Blue and green letters indicate genes that are deleted. ARO3 and ARO4 encode 3-deoxy-d-arabino-heptulosonate-7-phosphate synthase. ALT1 and ALT2 encode alanine transaminase. CIT1, CIT2 and CIT3 encode citrate synthase. MET2 encodes l-homoserine-O-acetyltransferase. GLY1 encodes threonine aldolase. ILV2 and ILV6 encode acetolactate synthase. ILV3 encodes dihydroxyacid dehydratase. ILV5 encodes acetohydroxyacid reductoisomerase. BAT1 and BAT2 encode branched-chain amino acid transaminase. cimA encodes citramalate synthase. leuC and leuD encode citramalate hydrolyase. LEU2 encodes 3-isopropylmalate dehydrogenase. asd encodes aspartate-semialdehyde dehydrogenase. thrA encodes aspartokinase and homoserine dehydrogenase I. thrB encodes homoserine kinase. thrC encodes threonine synthase. tdcB encodes threonine dehydratase

Candidate Homo sapiens genes, from OCR of the figure and alias matching: COPG2IT1, GPT, DLEU2, GPT2, CD8A, CD8B, DLEU1, THA1P, PRRC2A, DDX39B, DDX39A, SLC7A9, AVP, ADH1A, ADH1B, ADH1C, ADH4, ADH5, ADH6, ADH7, ADHFE1, APP, SUCLA2, ARSD, THRA, THRB
